Ina (MGI:MGI:96568)
GO-CAM causal activity model. Organism: Mus musculus.

Annotated activities:
- Ina acts causally upstream of or within cellular response to leukemia inhibitory factor [expression pattern: PMID 20439489]
- Ina acts causally upstream of or within neurofilament cytoskeleton organization (occurs in neuron; occurs in optic nerve) [genetic interaction: PMID 10350642]
- Ina acts causally upstream of or within intermediate filament cytoskeleton organization [mutant phenotype: PMID 14561875]
- Ina has protein binding; input Eef1a1 [physical interaction: PMID 21689717]
Other statements:
- Ina (located in neurofilament (part of gut; part of neural crest derived neuron)) [direct assay: PMID 10221457]